# MUC7
Organism: Homo sapiens
Protein name: Mucin-7

Receptors in cell-cell communication lists:
1. SELL (L-selectin): listed by CellTalkDB, ConnectomeDB2025, ICELLNET v2, LRdb, NicheNet v2, OmniPath ligrecextra, Ramilowski 2015, connectomeDB2020, iTALK; Cell adhesion; secreted ligand; inferred from the human pair; literature supported; PMID 9538010